MNXR167897: reaction in the MetaNetX namespace

Reaction: hexadecanoate (MNXM108) + sn-glycerol 3-phosphocholine (MNXM1369256) + H(+) (MNXM1) = 2-hexadecanoyl-sn-glycero-3-phosphocholine (MNXM481111) + H2O (WATER)
Mass and charge balanced.
Compounds:
- hexadecanoate (MNXM108; chebi:7896), C16H31O2, charge -1, SMILES CCCCCCCCCCCCCCCC(=O)[O-]
- sn-glycerol 3-phosphocholine (MNXM1369256; chebi:16870), C8H20NO6P, charge 0, SMILES C[N+](C)(C)CCOP(=O)([O-])OC[C@H](O)CO
- H(+) (MNXM1; mnx:PROTON), H, charge 1, SMILES [H+]
- 2-hexadecanoyl-sn-glycero-3-phosphocholine (MNXM481111; chebi:76078), C24H50NO7P, charge 0, SMILES CCCCCCCCCCCCCCCC(=O)O[C@H](CO)COP(=O)([O-])OCC[N+](C)(C)C
- H2O (WATER; mnx:WATER), H2O, charge 0, SMILES [H]O[H]

The same reaction in each source database:
- Rhea 40903: 2-hexadecanoyl-sn-glycero-3-phosphocholine + H2O = sn-glycerol 3-phosphocholine + hexadecanoate + H(+)
